RHEA:13889: FAD diphosphatase

Enzyme classification: EC 3.6.1.18, FAD diphosphatase
Equation: FAD + H2O = FMN + AMP + 2 H(+)
Participants:
- FAD [FAD(3−)]: CHEBI:57692; formula C27H30N9O15P2, charge -3; SMILES Cc1cc2nc3c(=O)[n-]c(=O)nc-3n(C[C@H](O)[C@H](O)[C@H](O)COP(=O)([O-])OP(=O)([O-])OC[C@H]3O[C@@H](n4cnc5c(N)ncnc54)[C@H](O)[C@@H]3O)c2cc1C
- H2O [water]: CHEBI:15377; formula H2O, charge 0; SMILES O
- FMN [FMN(3−)]: CHEBI:58210; formula C17H18N4O9P, charge -3; SMILES Cc1cc2nc3c(=O)[n-]c(=O)nc-3n(C[C@H](O)[C@H](O)[C@H](O)COP(=O)([O-])[O-])c2cc1C
- AMP [adenosine 5'-monophosphate(2−)]: CHEBI:456215; formula C10H12N5O7P, charge -2; SMILES Nc1ncnc2c1ncn2[C@@H]1O[C@H](COP(=O)([O-])[O-])[C@@H](O)[C@H]1O
- 2 x H(+) [hydron]: CHEBI:15378; formula H, charge 1; SMILES [H+]
Reaction SMILES (left to right): CC1=CC2=C(C=C1C)N(C[C@H](O)[C@H](O)[C@H](O)COP(=O)([O-])OP(=O)([O-])OC[C@H]1O[C@@H](N3C=NC4=C3N=CN=C4N)[C@H](O)[C@@H]1O)C1=NC(=O)[N-]C(=O)C1=N2.[H]O[H]>>CC1=C(C)C=C2C(=C1)/N=C1/C(=O)[N-]C(=O)N=C1N2C[C@H](O)[C@H](O)[C@H](O)COP(=O)([O-])[O-].NC1=NC=NC2=C1N=CN2[C@@H]1O[C@H](COP(=O)([O-])[O-])[C@@H](O)[C@H]1O.[H+].[H+]
Status: approved, chemically balanced.
Gene Ontology function: GO:0047884 FAD diphosphatase activity
Cross-references: Reactome R-HSA-196955.4; MetaCyc FAD-PYROPHOSPHATASE-RXN; KEGG R00160

Enzymes curated in Swiss-Prot (14 proteins, 11 organisms):
- Arabidopsis thaliana (Mouse-ear cress): NUDT23, Nudix hydrolase 23, chloroplastic (P93740; physiological direction left-to-right; experimental; PMID:18815383)
- Chlamydomonas reinhardtii (Chlamydomonas smithii): FADS1, Bifunctional cytosolic FAD synthase/FAD diphosphatase (A0A2K3D179; experimental; PMID:36273586)
- Homo sapiens (Human): NUDT6, Nudix hydrolase 6 (P53370; experimental; PMID:37343711); FLAD1, Bifunctional FAD diphosphatase/FAD synthase (Q8NFF5; physiological direction left-to-right; experimental; PMID:26277395, PMID:31351152, PMID:38688286)
- Saccharomyces cerevisiae (strain ATCC 204508 / S288c) (Baker's yeast): FPY1, FAD diphosphatase (Q03219; physiological direction left-to-right; experimental; PMID:29902190)
- Caenorhabditis briggsae: flad-1, Bifunctional FAD diphosphatase/FAD synthase (Q626I0; physiological direction left-to-right; by similarity)
- Danio rerio (Zebrafish) (Brachydanio rerio): flad1, Bifunctional FAD diphosphatase/FAD synthase (Q68EH8; physiological direction left-to-right; by similarity)
- Mesocricetus auratus (Golden hamster): FLAD1, Bifunctional FAD diphosphatase/FAD synthase (A0A1U8CC89; physiological direction left-to-right; by similarity)
- Mus musculus (Mouse): Nudt6, Nudix hydrolase 6 (Q8CH40; by similarity); Flad1, Bifunctional FAD diphosphatase/FAD synthase (Q8R123; physiological direction left-to-right; by similarity)
- Pongo abelii (Sumatran orangutan) (Pongo pygmaeus abelii): FLAD1, Bifunctional FAD diphosphatase/FAD synthase (Q5RCH4; physiological direction left-to-right; by similarity)
- Rattus norvegicus (Rat): Flad1, Bifunctional FAD diphosphatase/FAD synthase (D4A4P4; physiological direction left-to-right; by similarity); Nudt6, Nudix hydrolase 6 (P70563; by similarity)
- Xenopus laevis (African clawed frog): flad1, Bifunctional FAD diphosphatase/FAD synthase (Q6ING7; physiological direction left-to-right; by similarity)

Literature: PMID:2848456, PMID:18815383
